Curated chemical-gene interactions, Comparative Toxicogenomics Database
Organism: Homo sapiens

The compound metabolite results in decreased expression of mRNA:
- CCND1 (PMID 16525630)

The compound metabolite results in decreased expression of protein:
- CCND1 (PMID 16525630)

The compound metabolite results in increased expression of mRNA:
- CDKN1A (PMID 16525630)

The compound analog results in decreased phosphorylation of protein:
- RB1 (PMID 16525630)

Interactions in context:
- benzyloxycarbonylleucyl-leucyl-leucine aldehyde inhibits the reaction [the compound metabolite results in decreased expression of CCND1 protein] (PMID 16525630)

Compound: alopestatin (MeSH C510660)
